Xenopus zic3 in symmetry and convergent extension
GO-CAM causal activity model. Organism: Xenopus laevis.
Gene products: zic3.S

Activities:
1. activity of zic3.S [morpholino experiment: PMID 22285814]
   is causally upstream of or within gastrulation [morpholino experiment: PMID 22285814]; convergent extension [morpholino experiment: PMID 22285814]; convergent extension involved in axis elongation [morpholino experiment: PMID 22285814]; left/right axis specification [morpholino experiment: PMID 22285814]; heart looping [morpholino experiment: PMID 22285814]; convergent extension involved in notochord morphogenesis [morpholino experiment: PMID 22285814]; determination of intestine left/right asymmetry [morpholino experiment: PMID 22285814]
   Zic3 gene waiting for appropriate Xenbase ID to become available.